Caption: Schematic diagram illustrating how A-type lamins in association with other INM proteins modulate different signalling pathways that participate in either adult stem cell maintenance (TGF-β pathway) or growth-related stress responses (Ras/MAPK pathway). In the TGF-β pathway, TGF-β ligands in the extracellular space bind to dimerized TGF-β serine/threonine kinase receptors (type I and type II R) found on the plasma membrane. Ligand-receptor binding results in the phosphorylation of the receptor Smads 2/3, which disassociate from the receptor and form a heteromeric complex with the co-mediator Smad 4 in the cytoplasm, which can then translocate across the nuclear membrane. A-type lamins alone or together with the INM protein MAN1 bind to the Smad complex in the nucleus and inhibit their activation of transcription factors (TF) and target genes. In the Ras/MAPK pathway, growth factors in the extracellular matrix bind to heterotrimeric G protein-coupled receptors (GPCR) or receptor tyrosine kinases (not shown) on the plasma membrane. This leads to the activation of the G protein Ras (in a complex with Grb2 and SOS proteins) through GDP/GTP exchange, which is then free to bind to serine/threonine protein kinase Raf and/or G protein Rac (not shown). In the cytosol, downstream kinase cascade from Raf includes phosphorylation of protein kinase MEK 1/2, which leads to activation and enhanced phosphorylation of ERK 1/2 dimers and their subsequent translocation across the nuclear membrane. A-type lamins alone or together with some unknown INM proteins may bind to phosphorylated ERK 1/2 and inhibit their activation of transcription factors (TF) and gene expression. Grb, growth factor receptor-bound protein; SOS, son-of-sevenless; GDP/GTP, guanosine di/triphosphate; MEK, mitogen- or extracellular signal-related kinase.
Paper: Adult stem cell maintenance and tissue regeneration in the ageing context: the role for A-type lamins as intrinsic modulators of ageing in adult stem cells and their niches. Vanja Pekovic, et al. J Anat. 2008 Jul;213(1):5-25. PMC2475560, F3
Pathway figure: Adult stem cell maintenance and tissue regeneration in the ageing context
